Relations between molecules in a Homo sapiens pathway from PathBank.
These relations were computed from reaction records, so a cited paper may support only one of the underlying steps.

- Each of ABCC8, ABCC9, KCNA5, KCND3, KCNE1, KCNE2, KCNH2, KCNIP2, KCNJ11, KCNJ2, KCNJ3, KCNJ4, KCNJ5, KCNJ8, KCNK1, KCNQ1 catalyses a step that precedes the step catalysed by ATP1A1, ATP1A2, ATP1A3, ATP1A4, ATP1B1, ATP1B2, ATP1B3, FXYD2 [PMID 2430951, 2477373, 2559024, 2838329, 8798450, 8918259 and 64 more]; HCN4.
- Each of ALG10B, SNTA1, SNTB1, SNTB2 catalyses a step that precedes the step catalysed by ATP1A1, ATP1A2, ATP1A3, ATP1A4, ATP1B1, ATP1B2, ATP1B3, FXYD2, HCN4.
- Each of ATP1A1, ATP1A2, ATP1A3, ATP1A4, ATP1B1, ATP1B2, ATP1B3, FXYD2 catalyses a step that precedes the step catalysed by ABCC8, ABCC9, KCNA5, KCND3, KCNE1, KCNE2, KCNH2, KCNIP2, KCNJ11, KCNJ2, KCNJ3, KCNJ4, KCNJ5, KCNJ8, KCNK1, KCNQ1 [PMID 2430951, 2477373, 2559024, 2838329, 8798450, 8918259 and 64 more]; ALG10B, SNTA1, SNTB1, SNTB2; DLG1, SCN5A, SCNN1A, SCNN1B, SCNN1D, SCNN1G [PMID 1309946, 1325650, 2430951, 2477373, 2559024, 2838329 and 51 more]; SLC8A1 [PMID 1374913, 2430951, 2477373, 2559024, 2838329, 8021246 and 12 more].
- Each of CACNA1C, CACNA2D2, CACNB1, TRPV5 catalyses a step that precedes the step catalysed by RYR2; SLC8A1 [PMID 1309948, 1374913, 2457808, 2844759, 5961668, 6218823 and 54 more].
- Each of CACNA1G, CACNA1H catalyses a step that precedes the step catalysed by RYR2, SLC8A1.
- Each of DLG1, SCN5A, SCNN1A, SCNN1B, SCNN1D, SCNN1G catalyses a step that precedes the step catalysed by ATP1A1, ATP1A2, ATP1A3, ATP1A4, ATP1B1, ATP1B2, ATP1B3, FXYD2 [PMID 1309946, 1325650, 2430951, 2477373, 2559024, 2838329 and 51 more]; HCN4.
- HCN4 catalyses a step that precedes the step catalysed by ABCC8, ALG10B, DLG1, KCNA5, KCND3, KCNE1, KCNE2, KCNH2, KCNIP2, KCNJ2, KCNJ3, KCNJ4, KCNJ5, KCNJ8, KCNK1, KCNQ1, SCN5A, SCNN1A, SCNN1B, SCNN1D, SCNN1G, SLC8A1, SNTA1, SNTB1, SNTB2; ABCC9, KCNJ11 [PMID 9023774, 9230439, 9452476, 9831708, 10025409, 10219239 and 55 more].
- SLC8A1 catalyses a step that precedes the step catalysed by ATP1A1, ATP1A2, ATP1A3, ATP1A4, ATP1B1, ATP1B2, ATP1B3, FXYD2 [PMID 1374913, 2430951, 2477373, 2559024, 2838329, 8021246 and 12 more]; CACNA1C, CACNA2D2, CACNB1, TRPV5 [PMID 1309948, 1374913, 2457808, 2844759, 5961668, 6218823 and 54 more]; CACNA1G, CACNA1H, HCN4.
- Each of ABCC8, ABCC9, KCNA5, KCND3, KCNE1, KCNE2, KCNH2, KCNIP2, KCNJ11, KCNJ2, KCNJ3, KCNJ4, KCNJ5, KCNJ8, KCNK1, KCNQ1 controls transport of the chemical potassium(1+) [PMID 9023774, 9230439, 9452476, 9831708, 10025409, 10219239 and 51 more].
- Each of ALG10B, DLG1 controls transport of the chemical potassium(1+).
- Each of ATP1A1, ATP1A2, ATP1A3, ATP1A4, ATP1B1, ATP1B2, ATP1B3 controls transport of the chemical sodium(1+) [PMID 2430951, 2477373, 2559024, 2838329, 8798450, 8918259 and 7 more]; potassium(1+) [PMID 2430951, 2477373, 2559024, 2838329, 8798450, 8833915 and 10 more].
- Each of CACNA1C, CACNA2D2 controls transport of the chemical calcium(2+) [PMID 1309948, 2457808, 2844759, 5961668, 6218823, 7641683 and 63 more].
- Each of CACNA1G, CACNA1H controls transport of the chemical calcium(2+).
- Each of CACNB1, TRPV5 controls transport of the chemical calcium(2+) [PMID 1309948, 2457808, 2844759, 5961668, 6218823, 8107964 and 49 more].
- FXYD2 controls transport of the chemical potassium(1+), sodium(1+) [PMID 2430951, 2477373, 2559024, 2838329, 8798450, 8918259 and 7 more].
- HCN4 controls transport of the chemical sodium(1+); potassium(1+) [PMID 9023774, 9230439, 9452476, 9831708, 10025409, 10219239 and 51 more].
- RYR2 controls transport of the chemical calcium(2+) [PMID 2298749, 2321095, 2536303, 7588753, 8809036, 9395096 and 10 more].
- Each of SCN5A, SCNN1A, SCNN1B, SCNN1D, SCNN1G controls transport of the chemical sodium(1+) [PMID 1309946, 1325650, 7720699, 8626462, 8987816, 9037075 and 38 more].
- SLC8A1 controls transport of the chemical calcium(2+), sodium(1+) [PMID 1374913, 8021246, 12406570, 20298697, 26421717].
- Each of SNTA1, SNTB1, SNTB2 controls transport of the chemical sodium(1+).
- Found in complexes with one another: ATP1A1, ATP1A2, ATP1A3, ATP1A4, ATP1B1, ATP1B2, ATP1B3, FXYD2 [PMID 14681455, 18075585, 19542013, 21228272, 25772291, 35803952 and 1 more].
- Found in complexes with one another: ABCC8, ABCC9, KCNJ11, KCNJ8 [PMID 9182806, 9382894, 9488482, 9831708, 10194514, 14681455 and 6 more].
- Found in complexes with one another: SCN5A, SNTA1, SNTB1, SNTB2 [PMID 14681455, 19899002, 29068540].
- Found in complexes with one another: ALG10B, KCNE2, KCNH2 [PMID 10219239, 14681455].
- Found in complexes with one another: CACNA1C, CACNA2D2, CACNB1.
- Found in complexes with one another: CACNA1G, CACNA1H.
- Found in complexes with one another: DLG1, KCNA5.
- Found in complexes with one another: KCND3, KCNIP2.
- Found in complexes with one another: KCNE1, KCNQ1 [PMID 12623297, 14681455, 20974964, 25037568].
- Found in complexes with one another: KCNJ2, KCNJ4.
- Found in complexes with one another: KCNJ3, KCNJ5 [PMID 9478984, 9765280, 14681455].
- Found in complexes with one another: TPM1, TPM2.

Genes (45): ABCC8, ABCC9, ALG10B, ATP1A1, ATP1A2, ATP1A3, ATP1A4, ATP1B1, ATP1B2, ATP1B3, CACNA1C, CACNA1G, CACNA1H, CACNA2D2, CACNB1, DLG1, FXYD2, HCN4, KCNA5, KCND3, KCNE1, KCNE2, KCNH2, KCNIP2, KCNJ11, KCNJ2, KCNJ3, KCNJ4, KCNJ5, KCNJ8, KCNK1, KCNQ1, RYR2, SCN5A, SCNN1A, SCNN1B, SCNN1D, SCNN1G, SLC8A1, SNTA1, SNTB1, SNTB2, TPM1, TPM2, TRPV5
Small molecules (3): calcium(2+); potassium(1+); sodium(1+)

Pathway: Amlodipine Action Pathway